Regulon: Thr_leader regulon
Species: Vibrio cholerae O1 biovar eltor str. N16961
Database: RegPrecise 3
Biological process: Threonine biosynthesis
Regulator family: RF00506
Regulog: Thr_leader - Vibrionales
Regulator type: RNA regulatory element
Size: 3 genes in 1 operons
Method: comparative genomics reconstruction; positions are relative to the first gene's start codon

Regulated operons:
- thrA-thrB-thrC. Element: AGCCTAATCGTAATG... at -150 (score 79.2). Genes: thrA (VC2364): Aspartokinase (EC 2.7.2.4) / Homoserine dehydrogenase (EC 1.1.1.3); thrB (VC2363): Homoserine kinase (EC 2.7.1.39); thrC (VC2362): Threonine synthase (EC 4.2.3.1).
